Candidate Homo sapiens genes, from OCR of the figure and alias matching: LIPE, ACY1, FAS, SOD1, HSPD1, NDUFS8, MT-CO2, NDUFAF2, SOD2, HSPE1, COXFA4, COX7A1, NDUFB10, UQCRB, ROMO1
Candidate Mus musculus genes, from OCR of the figure and alias matching: Lipe, Acy1, Fas, Sod1, Hspd1, Ndufs8, mt-Co2, Ndufaf2, Sod2, Hspe1, Coxfa4, Cox7a1, Ndufb10, Uqcrb, Romo1

Caption: Overview of the metabolic pathway changes in murine 3T3-L1 adipocytes due to insulin or TNF-α treatments. Pathways that were up-regulated are shown by red arrows and pathways that were down-regulated are shown by green arrows. Proteins involved in pathways of glycolysis, glycogenolysis, oxidative phosphorylation and oxidative stress responses were up-regulated and protein involved in glycogenesis, gluconeogenesis, and TCA cycle, were down-regulated. LIPE; hormone sensitive lipase.
Paper: Proteomic Analysis of 3T3-L1 Adipocytes Treated with Insulin and TNF-α. Hayley Chan, et al. Proteomes. 2019 Dec;7(4):35. PMC6958341, F5
Pathway figure: Overview of the metabolic pathway changes in murine 3T3-L1 adipocytes due to insulin or TNFA treatments
